Pathway: glycine biosynthesis
Organism: Methylobacterium radiotolerans (strain ATCC 27329 / DSM 1819 / JCM 2831 / NBRC 15690 / NCIMB 10815 / 0-1)

Class: Amino-acid biosynthesis

Sub-pathway: glycine from L-serine
Step 1 of 1: Serine hydroxymethyltransferase, gene glyA (Mrad2831_3956), UniProt B1LZ88, EC 2.1.2.1
  (6R)-5,10-methylene-5,6,7,8-tetrahydrofolate + glycine + H2O = (6S)-5,6,7,8-tetrahydrofolate + L-serine [RHEA:15481]
  Cofactors: pyridoxal 5'-phosphate
  Location: Cytoplasm
  Evidence for the pathway: by sequence model
